EC 1.14.11.46: 2-aminoethylphosphonate dioxygenase

Reaction catalysed:
- (2-aminoethyl)phosphonate + 2-oxoglutarate + O2 = (1R)-(2-amino-1-hydroxyethyl)phosphonate + succinate + CO2
Comments:
- The enzyme, characterized from an uncultured marine bacterium, is involved in a (2-aminoethyl)phosphonate degradation pathway.
Class: Oxidoreductases (EC 1.-.-.-) > Acting on paired donors, with incorporation or reduction of molecular oxygen. The oxygen incorporated need not be derived from O2 (EC 1.14.-.-) > With 2-oxoglutarate as one donor, and incorporation of one atom each of oxygen into both donors (EC 1.14.11.-)
Rhea reactions: (2-aminoethyl)phosphonate + 2-oxoglutarate + O2 = (1R)-(2-amino-1-hydroxyethyl)phosphonate + succinate + CO2 (RHEA:41440)
Cofactors recorded on its proteins: Fe(2+) (1)

Swiss-Prot proteins (1 in 1 organisms):
- Uncultured bacterium HF130_AEPn_1: phnY (D0E8I4)
